# ACSM3, acyl-CoA synthetase medium-chain family member 3 (Homo sapiens)

Lipid-related gene in the LIPID MAPS Proteome Database (LMP005338). Gene ID 6296. UniProt Q53FZ2.

Synonyms: SA; SAH
Alternate names: acyl-coenzyme A synthetase ACSM3, mitochondrial; protein SA homolog; butyrate--CoA ligase 3; butyryl-coenzyme A synthetase 3; SA hypertension-associated homolog; middle-chain acyl-CoA synthetase 3; SA (rat hypertension-associated) homolog
Map Location: 16p13.11
EC Number: 6.2.1.2
Catalytic Activity: ATP + a carboxylate + CoA = AMP + diphosphate + an acyl-CoA.
Cofactor: Name=Mg(2+); Xref=ChEBI
Function: Has medium-chain fatty acid:CoA ligase activity with broad substrate specificity (in vitro). Acts on acids from C(4) to C(11) and on the corresponding 3-hydroxy- and 2,3- or 3,4- unsaturated acids (in vitro) (By similarity).
Similarity: Belongs to the ATP-dependent AMP-binding enzyme family.
Subcellular Location: Mitochondrion matrix .
KEGG pathways: Butanoate metabolism; Metabolic pathways
BioCyc pathways: eicosapentaenoate biosynthesis II (metazoa); gamma-linolenate biosynthesis II (animals)
GO function: ATP binding (IEA); butyrate-CoA ligase activity (IEA); fatty acid ligase activity (IEA); metal ion binding (IEA)
GO process: cholesterol homeostasis (NAS); fatty acid biosynthetic process (IEA); regulation of blood pressure (NAS)
GO component: mitochondrial matrix (IEA)
Domains: AMP-binding enzyme C-terminal domain; AMP-binding, conserved site; AMP-dependent synthetase/ligase